Organism: Haemophilus ducreyi (strain 35000HP / ATCC 700724)

Sub-pathway: malonyl-CoA from acetyl-CoA
Step 1 of 1: Acetyl-coenzyme A carboxylase carboxyl transferase subunit alpha, gene accA (HD_0051), UniProt Q7VPL3, EC 2.1.3.15
  N(6)-carboxybiotinyl-L-lysyl-[protein] + acetyl-CoA = N(6)-biotinyl-L-lysyl-[protein] + malonyl-CoA [RHEA:54728]
  Location: Cytoplasm
  Evidence for the pathway: by sequence model
Step 1 of 1: Acetyl-coenzyme A carboxylase carboxyl transferase subunit beta, gene accD (HD_1466), UniProt Q7VLH8, EC 2.1.3.15
  N(6)-carboxybiotinyl-L-lysyl-[protein] + acetyl-CoA = N(6)-biotinyl-L-lysyl-[protein] + malonyl-CoA [RHEA:54728]
  Cofactors: Zn(2+)
  Location: Cytoplasm
  Evidence for the pathway: by sequence model

Pathway: malonyl-CoA biosynthesis (lipid metabolism) in Haemophilus ducreyi (strain 35000HP / ATCC 700724).
